Taming Radical Pairs in the Crystalline Solid State: Discovery and Total Synthesis of Psychotriadine
Taming Radical Pairs in the Crystalline Solid State: Discovery and Total Synthesis of Psychotriadine. Jordan J. Dotson, et al. J Am Chem Soc. ;143(10):4043-4054. PMC8292139, S7

Possible Competing Pathway to Give 37 or 38aNot observed.
